Reaction: L-Glutamate <-> L-Glutamate (SABIO-RK)

Mus musculus: enzyme, Slc17a6 (Q8BLE7). Source: Molecular and functional analysis of a novel neuronal vesicular glutamate transporter (PMID 11432869).
  L-Glutamate => L-Glutamate; tissue brain; recombinant; pH 7.4, 22 °C; Vmax 2.032e-08 ± 1.817e-09 mol s^-1 g^-1, Km(L-Glutamate) 0.0011 ± 0.0002 M, concentration(L-Glutamate) 5e-05 to 0.05 M
Spinacia oleracea:
  L-Glutamate => L-Glutamate; rate law Michaelis-Menten; recombinant; pH 7.5, 22 °C; Km(L-Glutamate) 0.00159 ± 0.00036 M